Laurates
Oryctolagus cuniculus, Comparative Toxicogenomics Database, MeSH D007848

Interactions in context:
- [CYP2E1 protein co-treated with POR protein] results in increased hydroxylation of Laurates (PMID 2292581)
